Pathway figure: Simplified graphical representation of the modules in the pathway with interface components
Paper: Computational modeling of the EGFR network elucidates control mechanisms regulating signal dynamics. Dennis YQ Wang, et al. BMC Syst Biol. 2009;3:118-118. PMC2807436, F3
Candidate Homo sapiens genes, from OCR of the figure and alias matching: ARAF, EGF, RAF1, BRAF

Caption: Simplified graphical representation of the modules in the pathway with interface components. Colored lines indicate the boundaries of the modules and the edge labels indicate reactions that are crucial to signaling between the molecular components.
